One subsystem of OptFlux repository model iCyp752, a genome-scale metabolic model of an organism that the file does not name: 1 reaction and 2 genes.
The model file names no subsystems; reactions are grouped by the subsystem or pathway that their identifiers have in BiGG, VMH, KEGG or MetaCyc, so a group may be only a fragment of its pathway.

1. GDPmannose:dolichyl-phosphate O-beta-D-mannosyltransferase, EC 2.4.1.83
   GDP-mannose + Dolichyl phosphate <=> GDP + Dolichyl phosphate D-mannose  (cytosol)
   Genes: (PCC8801_2061) and (PCC8801_3886)

Genes: PCC8801_2061, PCC8801_3886

Subsystem: N-Glycan biosynthesis